# macrophage-capping protein
KEGG ortholog K10368
Symbol: CAPG

Functional classification:
  KEGG Orthology (KO) > Brite Hierarchies > Protein families: signaling and cellular processes > Cytoskeleton proteins
  KEGG Orthology (KO) > Brite Hierarchies > Protein families: signaling and cellular processes > Exosome
  Cytoskeleton proteins > Eukaryotic cytoskeleton proteins > Actin filaments / Microfilaments > Actin-binding proteins > Capping proteins
  Exosome > Exosomal proteins > Exosomal proteins of haemopoietic cells  (B-cell, T-cell, DC-cell, reticulocyte, and mast cell)

Genes in model organisms:
  Homo sapiens (human): CAPG
  Mus musculus (house mouse): Capg
  Rattus norvegicus (rat): Capg
  Danio rerio (zebrafish): capgb, capga

References:
  Mishra VS et al. The human actin-regulatory protein cap G: gene structure and chromosome location. Genomics 23:560-5 (1994) PMID:7851883
